Drug: Bendamustine hydrochloride hydrate (JAN)
KEGG drug D11661
Also called: Bendamustine hydrochloride monohydrate; Treakisym (TN)

## Properties
  Formula: C16H21Cl2N3O2. HCl. H2O
  Exact mass: 411.0883
  Mol weight: 412.73

## Efficacy
  Antineoplastic, Alkylating agent

## Targets
  DNA

## Class
  Antineoplastic
  DG01677  Alkylating agent
  DG01678  Nitrogen mustard analog

## Classification
  Anatomical Therapeutic Chemical (ATC) classification > L ANTINEOPLASTIC AND IMMUNOMODULATING AGENTS > L01 ANTINEOPLASTIC AGENTS > L01A ALKYLATING AGENTS > L01AA Nitrogen mustard analogues > L01AA09 Bendamustine
  USP drug classification > Antineoplastics > Alkylating Agents > Nitrogen Mustards > Bendamustine
  Therapeutic category of drugs in Japan > 4  Agents affecting cellular function > 42  Antineoplastics > 421  Alkylating agents > 4219  Others
  Drug groups > Antineoplastic > DG01677  Alkylating agent > DG01678  Nitrogen mustard analog > DG00678  Bendamustine

## Comment
  Therapeutic category: 4219
  ATC code: L01AA09
  Chemical structure group: DG00678
  Product (DG00678): D07085<JP/US> D11661<JP>

## Cross-references
  CAS: 1374784-02-7
  PubChem: 405226528
